L-phenylalanine degradation I (aerobic)

5 reactions in ModelSEED biochemistry, ordered through shared intermediates.

1. RXN-7909.c (rxn24516): NAD + TETRA-H-BIOPTERIN <=> NADH + H+ + BIOPTERIN. EC 1.5.1.34; dG'0 7.7 +/- 0.4 kcal/mol (eQuilibrator)
2. unnamed reaction (rxn42194): O2 + L-Phenylalanine + Tetrahydrobiopterin => L-Tyrosine + 4alpha-hydroxy-5,6,7,8-tetrahydrobiopterin
3. 4a-hydroxytetrahydrobiopterin dehydratase (rxn24515): 4alpha-hydroxy-5,6,7,8-tetrahydrobiopterin => H2O + BIOPTERIN. EC 4.2.1.96
4. unnamed reaction (rxn47488): NAD + Tetrahydrobiopterin <=> NADH + H+ + 7,8-Dihydrobiopterin
5. unnamed reaction (rxn46151): 4alpha-hydroxy-5,6,7,8-tetrahydrobiopterin <=> H2O + 7,8-Dihydrobiopterin

Classes: L-phenylalanine Degradation; Proteinogenic Amino Acid Degradation; Amino Acid Degradation; Degradation/Utilization/Assimilation

Contains: L-tyrosine biosynthesis IV